# 5-amino-6-(5-phosphoribitylamino)uracil:NADP+ 1'-oxidoreductase
KEGG reaction R03458

[Equation]
5-Amino-6-(5'-phospho-D-ribitylamino)uracil + NADP+ <=> 5-Amino-6-(5'-phosphoribosylamino)uracil + NADPH + H+

[Compounds]
NADPH (C00005, C21H30N7O17P3)
NADP+ (C00006, C21H29N7O17P3)
H+ (C00080, H)
5-Amino-6-(5'-phosphoribosylamino)uracil (C01268, C9H15N4O9P)
5-Amino-6-(5'-phospho-D-ribitylamino)uracil (C04454, C9H17N4O9P)

[Substrate-product pairs]
NADPH / NADP+ (RC00001)
5-Amino-6-(5'-phosphoribosylamino)uracil / 5-Amino-6-(5'-phospho-D-ribitylamino)uracil (RC00933)

[Pathways]
Riboflavin metabolism (map00740)
Metabolic pathways (map01100)
Biosynthesis of secondary metabolites (map01110)
Biosynthesis of cofactors (map01240)

[Modules]
Riboflavin biosynthesis, plants and bacteria, GTP => riboflavin/FMN/FAD (M00125)

[Enzymes]
5-amino-6-(5-phosphoribosylamino)uracil reductase (EC 1.1.1.193)

[Orthologs]
5-amino-6-(5-phosphoribosylamino)uracil reductase (ribD2, K00082)
diaminohydroxyphosphoribosylaminopyrimidine deaminase / 5-amino-6-(5-phosphoribosylamino)uracil reductase (ribD, K11752): Arabidopsis PHS1, PyrD; E. coli ribD

[Cross-references]
RHEA: 17848
